Source: MetaCyc pathway diagram

Processes:
1. DIMBOA-β-D-glucoside + H2O => D-glucopyranose + H+ + DIMBOA
   catalysed by: DIMBOA glucoside β-D-glucosidase (inhibited by dhurrin)

The pathway described above is: DIMBOA-glucoside activation

Identifier: PWY-4441
